Pathway: glycogen biosynthesis
Organism: Escherichia coli (strain ATCC 8739 / DSM 1576 / NBRC 3972 / NCIMB 8545 / WDCM 00012 / Crooks)

Class: Glycan biosynthesis

Member: Glycogen synthase, gene glgA (EcolC_0283), UniProt B1IP35, EC 2.4.1.21
  [(1->4)-alpha-D-glucosyl](n) + ADP-alpha-D-glucose = [(1->4)-alpha-D-glucosyl](n+1) + ADP + H(+) [RHEA:18189]
  Evidence for the pathway: by sequence model
Member: 1,4-alpha-glucan branching enzyme GlgB, gene glgB (EcolC_0280), UniProt B1IP32, EC 2.4.1.18
  Transfers a segment of a (1->4)-alpha-D-glucan chain to a primary hydroxy group in a similar glucan chain.
  Function: Catalyzes the formation of the alpha-1,6-glucosidic linkages in glycogen by scission of a 1,4-alpha-linked oligosaccharide from growing alpha-1,4-glucan chains and the subsequent attachment of the oligosaccharide to the alpha-1,6 position.
  Evidence for the pathway: by sequence model
Member: Glucose-1-phosphate adenylyltransferase, gene glgC (EcolC_0282), UniProt B1IP34, EC 2.7.7.27
  alpha-D-glucose 1-phosphate + ATP + H(+) = ADP-alpha-D-glucose + diphosphate [RHEA:12120]
  Regulation: Allosterically activated by fructose-1,6-bisphosphate (F16BP) and inhibited by AMP.
  Evidence for the pathway: by sequence model
